Organism: Geodermatophilus obscurus (strain ATCC 25078 / DSM 43160 / JCM 3152 / CCUG 61914 / KCC A-0152 / KCTC 9177 / NBRC 13315 / NRRL B-3577 / G-20)

Sub-pathway: LL-2,6-diaminopimelate from (S)-tetrahydrodipicolinate (succinylase route)
Step 1 of 3: 2,3,4,5-tetrahydropyridine-2,6-dicarboxylate N-succinyltransferase, gene dapD (Gobs_1092), UniProt D2S9Y8, EC 2.3.1.117
  (S)-2,3,4,5-tetrahydrodipicolinate + succinyl-CoA + H2O = (S)-2-succinylamino-6-oxoheptanedioate + CoA [RHEA:17325]
  Location: Cytoplasm
  Function: Catalyzes the conversion of the cyclic tetrahydrodipicolinate (THDP) into the acyclic N-succinyl-L-2-amino-6-oxopimelate using succinyl-CoA.
  Evidence for the pathway: by sequence model

Pathway: L-lysine biosynthesis via DAP pathway (amino-acid biosynthesis) in Geodermatophilus obscurus (strain ATCC 25078 / DSM 43160 / JCM 3152 / CCUG 61914 / KCC A-0152 / KCTC 9177 / NBRC 13315 / NRRL B-3577 / G-20).
